MNXR136766: 5-methyltetrahydropteroyltriglutamate methyltransferase

Reaction: S-adenosyl-L-homocysteine + H(+) + 5-methyltetrahydropteroyltri-L-glutamate = tetrahydropteroyltri-L-glutamate + S-adenosyl-L-methionine
Mass and charge balanced.
Compounds:
- S-adenosyl-L-homocysteine (MNXM1102167; chebi:57856), C14H20N6O5S, charge 0, SMILES NC1=NC=NC2=C1N=CN2[C@@H]1O[C@H](CSCC[C@H]([NH3+])C(=O)[O-])[C@@H](O)[C@H]1O
- H(+) (MNXM1; mnx:PROTON), H, charge 1, SMILES [H+]
- 5-methyltetrahydropteroyltri-L-glutamate (MNXM733156; chebi:58207), C30H35N9O12, charge -4, SMILES CN1C2=C(N=C(N)NC2=O)NC[C@@H]1CNC1=CC=C(C(=O)N[C@@H](CCC(=O)N[C@@H](CCC(=O)N[C@@H](CCC(=O)[O-])C(=O)[O-])C(=O)[O-])C(=O)[O-])C=C1
- tetrahydropteroyltri-L-glutamate (MNXM1103841; chebi:58140), C29H33N9O12, charge -4, SMILES NC1=NC2=C(N[C@@H](CNC3=CC=C(C(=O)N[C@@H](CCC(=O)N[C@@H](CCC(=O)N[C@@H](CCC(=O)[O-])C(=O)[O-])C(=O)[O-])C(=O)[O-])C=C3)CN2)C(=O)N1
- S-adenosyl-L-methionine (MNXM1363767; chebi:59789), C15H23N6O5S, charge 1, SMILES C[S+](CC[C@H]([NH3+])C(=O)[O-])C[C@H]1O[C@@H](N2C=NC3=C2N=CN=C3N)[C@H](O)[C@@H]1O
EC numbers: 2.1.1.-

The same reaction in each source database:
- BiGG MHPGLUT2 (5-methyltetrahydropteroyltriglutamate methyltransferase): S-Adenosyl-L-methionine + Tetrahydropteroyltri L glutamate C24H34N8O12 = S-Adenosyl-L-homocysteine + H+ + 5 Methyltetrahydropteroyltri L glutamate C25H36N8O12
- ModelSEED rxn11944 (Methyltransferase; 1,4-alpha-D-Glucan:1,6-alpha-D-glucan 6-alpha-D-glucosyltransferase; 1-beta-D-fructosyltransferase; ATP:nucleoside-diphosphate phosphatransferase; Arylsulfate:phenol sulfotransferase; Nucleoside:purine(pyrimidine) D-ribosyltransferase; Nucleoside:purine(pyrimidine) deoxy-D-ribosyltransferase; alpha-D-Aldosyl-beta-D-fructoside:aldose): S-Adenosyl-homocysteine + H+ + 5-Methyltetrahydropteroyltri-L-glutamate = S-Adenosyl-L-methionine + Tetrahydropteroyltri-L-glutamate
